The biosynthetic pathway for the cyanogenic glucosides linamarin and lotaustralin in cassava
Cassava Plants with a Depleted Cyanogenic Glucoside Content in Leaves and Tubers. Distribution of Cyanogenic Glucosides, Their Site of Synthesis and Transport, and Blockage of the Biosynthesis by RNA Interference Technology. Kirsten Jørgensen, et al. Plant Physiol. 2005 Sep;139(1):363-374. PMC1203385, F1

The biosynthetic pathway for the cyanogenic glucosides linamarin and lotaustralin in cassava. The enzymatic step blocked by RNAi technology is indicated.
